Bisphenol degradation

ModelSEED model template for mycobacteria. Each reaction is followed by the functional roles that bring it into a model.

NADH + O2 + H+ + Bisphenol A <=> H2O + NAD + 1,2-Bis(4-hydroxyphenyl)-2-propanol (rxn04692; gapfilling)
1,2-Bis(4-hydroxyphenyl)-2-propanol <=> H2O + 4,4'-Dihydroxy-alpha-methylstilbene (rxn04694; conditional)
O2 + 4,4'-Dihydroxy-alpha-methylstilbene <=> p-Hydroxybenzaldehyde + 4'-Hydroxyacetophenone (rxn04695; conditional)
NADPH + O2 + 4'-Hydroxyacetophenone <=> H2O + NADP + 4-Hydroxyphenylacetate (rxn04701; conditional)
H2O + 4-Hydroxyphenylacetate <=> Acetate + Quinol (rxn04702; conditional)
NADH + O2 + H+ + Bisphenol A <=> H2O + NAD + 2,2-Bis(4-hydroxyphenyl)-1-propanol (rxn04693; conditional)
O2 + 2,2-Bis(4-hydroxyphenyl)-1-propanol <=> H2O + H+ + 2,2-Bis(4-hydroxyphenyl)-propanoic acid (rxn04696; gapfilling)
NADPH + O2 + H+ + p-Ethylphenol <=> H2O + NADP + 1-(4'-Hydroxyphenyl)ethanol (rxn04699; conditional)
NAD + 1-(4'-Hydroxyphenyl)ethanol <=> NADH + H+ + 4'-Hydroxyacetophenone (rxn04700; gapfilling)
Bis(4-hydroxyphenyl)methane => Bis(4-hydroxyphenyl)methanol (rxn15967; gapfilling)
Bis(4-hydroxyphenyl)methanol => 2 H+ + 4,4'-Dihydroxybenzophenone (rxn15968; gapfilling)
4,4'-Dihydroxybenzophenone => 4-Hydroxyphenyl-4-hydroxybenzoate (rxn15969; gapfilling)
H2O + 4-Hydroxyphenyl-4-hydroxybenzoate <=> H+ + 4-Hydroxybenzoate + Quinol (rxn15970; gapfilling)
NADH + O2 + H+ + 2,2-Bis(4-hydroxyphenyl)-1-propanol <=> H2O + NAD + 2,3-Bis(4-hydroxyphenyl)-1,2-propanediol (rxn04697; gapfilling)